MNXR153641: 4-galactosyl-N-acetylglucosaminide 3-alpha-L-fucosyltransferase

Reaction: GDP + III3,IV2Fuc-nLc4Cer = GDP-L-fucose + IV2Fuc-nLc4Cer
Not balanced or not checked.
Compounds:
- GDP (MNXM1103287; keggG:G10620)
- III3,IV2Fuc-nLc4Cer (MNXM735731; keggG:G00056)
- GDP-L-fucose (MNXM731357; keggG:G10615)
- IV2Fuc-nLc4Cer (MNXM735736; keggG:G00055)
EC numbers: 2.4.1.-; 2.4.1.152 (4-galactosyl-N-acetylglucosaminide 3-alpha-L-fucosyltransferase); 2.4.1.65 (3-galactosyl-N-acetylglucosaminide 4-alpha-L-fucosyltransferase)

The same reaction in each source database:
- KEGG R06095: GDP-L-fucose + IV2Fuc-nLc4Cer <=> GDP + III3,IV2Fuc-nLc4Cer
